Tricarboxylic acid cycle in Gillisella ampelina (strain ATCC BAA-846 / DSM 112012 / S4) (Agrobacterium vitis)

Class: Carbohydrate metabolism

Sub-pathway: succinate from succinyl-CoA (ligase route)
Step 1 of 1: Succinate--CoA ligase [ADP-forming] subunit beta, gene sucC (Avi_4127), UniProt B9JTS8, EC 6.2.1.5
  succinyl-CoA + ADP + phosphate => succinate + ATP + CoA [RHEA:17661]
  succinyl-CoA + GDP + phosphate => GTP + succinate + CoA [RHEA:22120]
  Cofactors: Mg(2+)
  Evidence for the pathway: by sequence model
